TMC7
Organism: Homo sapiens
Identifier: Q7Z402
Protein name: Transmembrane channel-like protein 7

Regulation collected from pathway and interaction resources:
- AR (Androgen receptor) regulates transcription of TMC7 [HTRIdb; PMID 20610535]
- hsa-miR-191 targets the mRNA of TMC7 [miRTarBase; PMID 20924108]

Intercellular roles and location: cell surface, intracellular, ion channel, transmembrane, transporter